Type: complex
Organism: Homo sapiens

Targets:
- [this complex] up-regulates Mitotic_checkpoint (phenotype) (indirect). PMID 25092294
- [this complex] up-regulates the activity of CDC6 by binding. PMID 10995389
- [this complex] destabilizes ANLN by polyubiquitination. PMID 16040610
- [this complex] destabilizes [this complex] by polyubiquitination. PMID 22086178
- [this complex] destabilizes AURKA by polyubiquitination. PMID 12023018
- [this complex] destabilizes DTYMK by polyubiquitination. PMID 16103219
- [this complex] destabilizes IRS2 by polyubiquitination. PMID 32554797
- [this complex] destabilizes MOAP1 by polyubiquitination. PMID 22529100
- [this complex] destabilizes PHF8 by polyubiquitination. PMID 23979597
- [this complex] destabilizes PNN by polyubiquitination. PMID 32203416
- [this complex] destabilizes PSMD4 by polyubiquitination. PMID 19240029
- [this complex] destabilizes REV1 by polyubiquitination. PMID 23287467
- [this complex] destabilizes SKIL by polyubiquitination. PMID 11741538
- [this complex] destabilizes TK1 by polyubiquitination. PMID 14701726
- [this complex] destabilizes CCNA2 by ubiquitination. PMID 21596315
- [this complex] destabilizes CCNB1 by ubiquitination. PMID 21596315
- [this complex] destabilizes CCNF by ubiquitination. PMID 27653696
- [this complex] destabilizes CDR2 by ubiquitination. PMID 20383333
- [this complex] destabilizes CLSPN by ubiquitination. PMID 18662541
- [this complex] destabilizes FBXW5 by ubiquitination. PMID 21725316
- [this complex] destabilizes KIF18A by ubiquitination. PMID 24510915
- [this complex] destabilizes KIF2C by ubiquitination. PMID 24510915, PMID 25504441
- [this complex] destabilizes KIF4A by ubiquitination. PMID 24510915
- [this complex] destabilizes KIFC1 by ubiquitination. PMID 24510915
- [this complex] destabilizes PFKFB3 by ubiquitination. PMID 20080744
- [this complex] destabilizes PPM1D by ubiquitination; target modified by phosphorylation:Ser40. PMID 33309518
- [this complex] destabilizes PTTG1 by ubiquitination. PMID 21596315
- [this complex] destabilizes USP37 by ubiquitination. PMID 21596315

Regulator: APC-c
Identifier: SIGNOR-C150
Members: CDC27, CDC16, CDC26, ANAPC13, ANAPC1, ANAPC11, CDC23, ANAPC7, ANAPC5, ANAPC4, ANAPC2, ANAPC10